Oxidative Phosphorylation in Escherichia coli 042
Subsystem of iEC042_1314, a genome-scale metabolic model of Escherichia coli 042. It holds 51 reactions and 88 genes.

- ADP [cytosol] + 4 H+ [periplasm] + Phosphate [cytosol] <=> ATP [cytosol] + H2O [cytosol] + 3 H+ [cytosol]. ATP synthase (four protons for one ATP) (periplasm) (EC 3.6.3.14), encoded by ((atpF and atpE and atpB) and (atpC and atpD and atpG and atpA and atpH) and atpI) or ((atpF and atpE and atpB) and (atpC and atpD and atpG and atpA and atpH)).
- Gamma-butyrobetainyl-CoA + L-Carnitine <=> L-Carnitinyl-CoA + Gamma-butyrobetaine in the cytosol. Gamma-butyrobetainyl-CoA: carnitine CoA transferase (EC 2.8.3.21), encoded by caiB.
- L-Carnitinyl-CoA <=> D-carnitinyl-CoA in the cytosol. Carnitine-CoA racemase (EC 5.1.1), encoded by caiD.
- L-Carnitine + Crotonobetainyl-CoA <=> L-Carnitinyl-CoA + Crotonobetaine in the cytosol. Crotonobetainyl-CoA: carnitine CoA transferase (EC 2.8.3.21), encoded by caiB.
- L-Carnitinyl-CoA <=> Crotonobetainyl-CoA + H2O in the cytosol. Carnityl-CoA dehydratse (EC 4.2.1.149), encoded by caiD.
- ATP + CoA + Crotonobetaine => ADP + Crotonobetainyl-CoA + Phosphate in the cytosol. Crotonobetaine-CoA Ligase, encoded by caiC.
- ATP + CoA + L-Carnitine => ADP + L-Carnitinyl-CoA + Phosphate in the cytosol. Carnitine-CoA Ligase, encoded by caiC.
- ATP + CoA + D-Carnitine => ADP + D-carnitinyl-CoA + Phosphate in the cytosol. D-Carnitine-CoA Ligase, encoded by caiC.
- 2 H+ [cytosol] + 0.5 O2 [cytosol] + Ubiquinol-8 [cytosol] => H2O [cytosol] + 2 H+ [periplasm] + Ubiquinone-8 [cytosol]. Cytochrome oxidase bd (ubiquinol-8: 2 protons) (periplasm), encoded by appC and appB.
- 4 H+ [cytosol] + 0.5 O2 [cytosol] + Ubiquinol-8 [cytosol] => H2O [cytosol] + 4 H+ [periplasm] + Ubiquinone-8 [cytosol]. Cytochrome oxidase bo3 (ubiquinol-8: 4 protons) (periplasm), encoded by cyoD and cyoC and cyoB and cyoA.
- Formate [periplasm] + 2 H+ [cytosol] + Ubiquinone-8 [cytosol] => CO2 [periplasm] + H+ [periplasm] + Ubiquinol-8 [cytosol]. Formate dehydrogenase (quinone-8) (periplasm), encoded by (fdoI and fdoH and fdnG) or (fdnG and fdnH and fdnI).
- Glycerol 3-phosphate + Ubiquinone-8 => Dihydroxyacetone phosphate + Ubiquinol-8 in the cytosol. Glycerol-3-phosphate dehydrogenase (ubiquinone-8), encoded by (glpA and glpB and glpC) or glpD.
- D-Glucose [periplasm] + H2O [periplasm] + Ubiquinone-8 [cytosol] => D-Gluconate [periplasm] + H+ [periplasm] + Ubiquinol-8 [cytosol]. Glucose dehydrogenase (ubiquinone-8 as acceptor) (periplasm), encoded by gcd or yliI.
- Hydrogen [cytosol] + 2 H+ [cytosol] + Ubiquinone-8 [cytosol] => 2 H+ [periplasm] + Ubiquinol-8 [cytosol]. Hydrogenase (ubiquinone-8: 2 protons) (periplasm), encoded by (hyaA and hyaB and hyaC) or (hybC and hybB and hybA and hyb0) or (hycG and hycF and hyfG and hycD and hycC and hycB).
- D-Lactate + Ubiquinone-8 => Pyruvate + Ubiquinol-8 in the cytosol. D-lactate dehydrogenase, encoded by dld.
- H2O + Pyruvate + Ubiquinone-8 => Acetate + CO2 + Ubiquinol-8 in the cytosol. Pyruvate oxidase, encoded by poxB.
- 4 H+ [cytosol] + NADH [cytosol] + Ubiquinone-8 [cytosol] => 3 H+ [periplasm] + NAD+ [cytosol] + Ubiquinol-8 [cytosol]. NADH dehydrogenase (ubiquinone-8 & 3 protons) (periplasm) (EC 1.6.5.3), encoded by nuoN and nuoM and nuoL and nuoK and nuoJ and nuoI and nuoH and nuoG and nuoF and nuoE and nuoC and nuoB and nuoA.
- H+ + NADH + Ubiquinone-8 => NAD+ + Ubiquinol-8 in the cytosol. NADH dehydrogenase (ubiquinone-8 ), encoded by ndh.
- H+ + NADPH + Ubiquinone-8 => NADP+ + Ubiquinol-8 in the cytosol. NADPH Quinone Reductase (Ubiquinone-8), encoded by mdaB.
- NAD+ + NADPH => NADH + NADP+ in the cytosol. NAD transhydrogenase (EC 1.6.1.3, 1.6.1.2, 1.6.1.1), encoded by udhA or (pntB and pntA).
- 2 H+ [cytosol] + Nitrate [cytosol] + Ubiquinol-8 [cytosol] => H2O [cytosol] + 2 H+ [periplasm] + Nitrite [cytosol] + Ubiquinone-8 [cytosol]. Nitrate reductase (Ubiquinol-8) (periplasm), encoded by (narV and narW and narH and narG) or (narG and narH and narJ and narI).
- 5 H+ + 3 NADH + Nitrite => 2 H2O + 3 NAD+ + Ammonium in the cytosol. Nitrite Reductase (NADH) (EC 1.7.1.4, 1.7.1.15), encoded by nirB and nirD.
- L-Lactate + Ubiquinone-8 => Pyruvate + Ubiquinol-8 in the cytosol. L-Lactate dehydrogenase (ubiquinone) (EC 1.1.2.3), encoded by lctD or (EC042_0340 and EC042_0341 and EC042_0342).
- ATP + Diphosphate <=> ADP + Inorganic triphosphate in the cytosol. Polyphosphate kinase, encoded by ppk.
- ATP + Phosphate <=> ADP + Diphosphate in the cytosol. Polyphosphate kinase, encoded by ppk.
- 2 O2 + Ubiquinol-8 => 2 H+ + 2 Superoxide anion + Ubiquinone-8 in the cytosol. Quinol monooxygenase (Ubiquinol-8), encoded by EC042_3314.
- Ubiquinone-8 + Succinate => Fumarate + Ubiquinol-8 in the cytosol. Succinate dehydrogenase (irreversible), encoded by sdhC and sdhD and sdhA and sdhB.
- 2 H+ [periplasm] + NADH [cytosol] + NADP+ [cytosol] => 2 H+ [cytosol] + NAD+ [cytosol] + NADPH [cytosol]. NAD(P) transhydrogenase (periplasm) (EC 1.6.1.1), encoded by pntB and pntA.
- H+ + NADPH + Oxidized thioredoxin => NADP+ + Reduced thioredoxin in the cytosol. Thioredoxin reductase (NADPH) (EC 1.8.1.9, 1.6.4.5), encoded by (trxA and trxB) or (trxB and trxC).
- 2 H+ [cytosol] + Menaquinol 8 [cytosol] + 0.5 O2 [cytosol] => H2O [cytosol] + 2 H+ [periplasm] + Menaquinone 8 [cytosol]. Cytochrome oxidase bd (menaquinol-8: 2 protons) (periplasm), encoded by appC and appB.
- Formate [periplasm] + 2 H+ [cytosol] + Menaquinone 8 [cytosol] => CO2 [periplasm] + H+ [periplasm] + Menaquinol 8 [cytosol]. Formate Dehydrogenase (menaquinone-8) (periplasm), encoded by (fdnG and fdnH and fdnI) or (fdoI and fdoH and fdnG).
- Dimethyl sulfoxide + Menaquinol 8 => Dimethyl sulfide + H2O + Menaquinone 8 in the cytosol. Dimethyl sulfoxide reductase (Menaquinol 8), encoded by dmsA and dmsB and dmsC.
- Glycerol 3-phosphate + Menaquinone 8 => Dihydroxyacetone phosphate + Menaquinol 8 in the cytosol. Glycerol-3-phosphate dehydrogenase (menaquinone-8), encoded by glpA and glpB and glpC.
- 2 H+ [cytosol] + Menaquinol 8 [cytosol] + Nitrate [cytosol] => H2O [cytosol] + 2 H+ [periplasm] + Menaquinone 8 [cytosol] + Nitrite [cytosol]. Nitrate reductase (Menaquinol-8) (periplasm), encoded by (narV and narW and narH and narG) or (narG and narH and narJ and narI).
- Hydrogen [cytosol] + 2 H+ [cytosol] + Menaquinone 8 [cytosol] => 2 H+ [periplasm] + Menaquinol 8 [cytosol]. Hydrogenase (menaquinone8: 2 protons) (periplasm), encoded by (hyaA and hyaB and hyaC) or (hybC and hybB and hybA and hyb0).
- Menaquinol 8 + 2 O2 => 2 H+ + Menaquinone 8 + 2 Superoxide anion in the cytosol. Quinol monooxygenase (menaquinol 8), encoded by EC042_3314.
- H+ + Menaquinone 8 + NADH => Menaquinol 8 + NAD+ in the cytosol. NADH dehydrogenase (menaquinone-8 & 0 protons), encoded by ndh.
- H+ + Menaquinol 8 + Trimethylamine N-oxide => H2O + Menaquinone 8 + Trimethylamine in the cytosol. Trimethylamine N-oxide reductase (menaquinol 8), encoded by dmsA and dmsB and dmsC.
- 4 H+ [cytosol] + Menaquinone 8 [cytosol] + NADH [cytosol] => 3 H+ [periplasm] + Menaquinol 8 [cytosol] + NAD+ [cytosol]. NADH dehydrogenase (menaquinone-8 & 3 protons) (periplasm) (EC 1.6.5.3), encoded by nuoN and nuoM and nuoL and nuoK and nuoJ and nuoI and nuoH and nuoG and nuoF and nuoE and nuoC and nuoB and nuoA.
- H+ [periplasm] + Menaquinol 8 [cytosol] + Trimethylamine N-oxide [periplasm] => H2O [periplasm] + Menaquinone 8 [cytosol] + Trimethylamine [periplasm]. Trimethylamine N-oxide reductase (menaquinol 8) (periplasm), encoded by torC and torA.
- H+ + Menaquinone 8 + NADPH => Menaquinol 8 + NADP+ in the cytosol. NADPH Quinone Reductase (Menaquinone-8), encoded by mdaB.
- Dimethyl sulfoxide [periplasm] + Menaquinol 8 [cytosol] => Dimethyl sulfide [periplasm] + H2O [periplasm] + Menaquinone 8 [cytosol]. Dimethyl sulfoxide reductase (Menaquinol 8) (periplasm), no gene assigned.
- L-Lactate + Menaquinone 8 => Menaquinol 8 + Pyruvate in the cytosol. L-Lactate dehydrogenase (menaquinone) (EC 1.1.2.3), encoded by lctD or (EC042_0340 and EC042_0341 and EC042_0342).
- 2-Demethylmenaquinol 8 + Dimethyl sulfoxide => 2-Demethylmenaquinone 8 + Dimethyl sulfide + H2O in the cytosol. Dimethyl sulfoxide reductase (Demethylmenaquinol 8), encoded by dmsA and dmsB and dmsC.
- 2-Demethylmenaquinone 8 + Glycerol 3-phosphate => 2-Demethylmenaquinol 8 + Dihydroxyacetone phosphate in the cytosol. Glycerol-3-phosphate dehydrogenase (demethylmenaquinone-8) (EC 1.1.99.5), encoded by glpA and glpB and glpC.
- 2-Demethylmenaquinol 8 + H+ + Trimethylamine N-oxide => 2-Demethylmenaquinone 8 + H2O + Trimethylamine in the cytosol. Trimethylamine N-oxide reductase (demethylmenaquinol 8), encoded by dmsA and dmsB and dmsC.
- 2-Demethylmenaquinone 8 [cytosol] + Hydrogen [cytosol] + 2 H+ [cytosol] => 2-Demethylmenaquinol 8 [cytosol] + 2 H+ [periplasm]. Hydrogenase (Demethylmenaquinone-8: 2 protons) (periplasm) (EC 1.18.99.1), encoded by (hyaA and hyaB and hyaC) or (hybC and hybB and hybA and hyb0).
- 2-Demethylmenaquinol 8 [cytosol] + H+ [periplasm] + Trimethylamine N-oxide [periplasm] => 2-Demethylmenaquinone 8 [cytosol] + H2O [periplasm] + Trimethylamine [periplasm]. Trimethylamine N-oxide reductase (demethylmenaquinol 8) (periplasm), encoded by torC and torA.
- 2-Demethylmenaquinone 8 [cytosol] + 4 H+ [cytosol] + NADH [cytosol] => 2-Demethylmenaquinol 8 [cytosol] + 3 H+ [periplasm] + NAD+ [cytosol]. NADH dehydrogenase (demethylmenaquinone-8 & 3 protons) (periplasm) (EC 1.6.5.3), encoded by nuoN and nuoM and nuoL and nuoK and nuoJ and nuoI and nuoH and nuoG and nuoF and nuoE and nuoC and nuoB and nuoA.
- 2-Demethylmenaquinone 8 + H+ + NADH => 2-Demethylmenaquinol 8 + NAD+ in the cytosol. NADH dehydrogenase (demethylmenaquinone-8 & 0 protons), encoded by ndh.
- 2-Demethylmenaquinone 8 + H+ + NADPH => 2-Demethylmenaquinol 8 + NADP+ in the cytosol. NADPH Quinone Reductase (2-Demethylmenaquinone-8), encoded by mdaB.